N,N-diethylethanamine oxide (cpd33094) in ModelSEED biochemistry

formula C6H15NO, charge 0, mass 118.198; SMILES CC[N+]([O-])(CC)CC; InChIKey LFMTUFVYMCDPGY-UHFFFAOYSA-N

Synonyms: triethylamine N-oxide; triethylamine oxide

MetaCyc CPD-14564

Formed in:
- NADPH + O2 + Triethylamine => H2O + NADP + N,N-diethylethanamine oxide (rxn44758)
Consumed in:
- H+ + N,N-diethylethanamine oxide => Acetaldehyde + diethylamine (rxn43384)